Organism: Homo sapiens
Source: PhosphoSitePlus kinase-substrate dataset (part 2 of 2)
Notation: residue and position, then seven residues on each side, with modifiable residues in lower case

Substrates, continued:
- RGCC: T111 ALLsAtVtPQKAKLG in RGCC (in vitro)
- RGPD6: S1275 HAsPLAssPVRKNLF (in vitro)
- RGPD8: S1275 HAsPLAssPVRKNLF (in vitro)
- SASS6: T495 DVLGPSTtPPAHsSS (in vivo and in vitro); S510 NTIRsGIsPNLNVVD (in vivo and in vitro)
- NDUFA12 (NADH:ubiquinone oxidoreductase subunit A12): T120 HKFNVTGtPEQYVPY in NDUFA12 (in vivo and in vitro); T142 QEWIPPStPYK____ (in vivo and in vitro)
- RUNX1: S276 DTRQIQPsPPWSYDQ (in vitro); S48 TPPSTALsPGKMSEA (in vitro); T300 sPSVHPAtPIsPGRA (in vitro); S424 SMVGGERsPPRILPP in RunxI (in vitro); S303 VHPAtPIsPGRASGM (in vitro); S293 QYLGSIAsPSVHPAt (in vitro)
- DLGAP5: S839 GGNLItFsPLQPGEF (in vitro); S618 AGFFRVEsPVKLFsG (in vitro); T639 GPsQRLGtPKsVNkA (in vitro); T329 TYQVtPMtPRsANAF in GKAP (in vitro)
- TPR: S2073 QAPRAPQsPRRPPHP (in vivo and in vitro)
- BARD1: S148 NSIkMWFsPRSkKVR (in vitro); S251 sQPSVISsPQINGEI (in vitro); T299 KSRNEVVtPEKVCkN (in vitro); S288 PLAEQIEsPDTKSRN (in vitro)
- DCTN1 (dynactin subunit 1): S212 GAVPPLPsPsKEEEG (in vitro)
- UBAP2L: S454 AAPPPPssPLPsKst (in vitro)
- NOLC1: T607 AkKIkLQtPNtFPKR (in vitro); T610 IkLQtPNtFPKRKKG (in vitro)
- CDC23: T562 QLRNQGEtPttEVPA (in vitro); T565 NQGEtPttEVPAPFF (in vitro)
- GAPVD1: S950 APHsssssPsKDssR (in vitro)
- LIMD1: S277 RVsPGLPsPNLENGA (in vivo); S272 TASsQRVsPGLPsPN (in vivo); S421 LGSVLLDsPssPRVr (in vivo and in vitro); S424 VLLDsPssPRVrLPC (in vivo and in vitro)
- CSNK2B: S209 QAAsNFksPVktIR_ (in vitro)
- PYCR2: S304 VSTLTPssPGkLLtR (in vitro)
- VHL: S80 QVIFCNrsPRVVLPV in VHL (in vivo)
- SRRM2: T1413 VLDAVPRtPsRERss (in vitro); T866 QANEQsVtPQRRsCF (in vitro)
- CENPC: T734 kLVLPsNtPNVRRTK (in vivo and in vitro)
- KIF20B: T1644 VKHPGCttPVtVKIP (in vitro)
- BAD: S91 EGMGEEPsPFrGrsR in Bcl-2_BAD (in vitro)
- EIF2AK2 (eukaryotic translation initiation factor 2 alpha kinase 2): S83 NkEKkAVsPLLLttt (in vivo); S456 KGtLRyMsPEQISSQ in Pkinase (in vivo)
- LATS1: T490 ATTVTAItPAPIQQP (in vitro); S613 EKKQITtsPItVRKN (in vivo and in vitro)
- KIF4A: T1161 FFNPVCAtPNsKILK (in vivo and in vitro)
- POLR1G: S285 PLEDtVLsPtKKRKR (in vitro)
- PKN1: S537 GTFsPGAsPGsEART (in vivo and in vitro); S562 LGtDsDssPQkSSRD (in vivo and in vitro); S916 TGEAPtLsPPRDARP in Pkinase_C (in vivo and in vitro); S533 AtGtGTFsPGAsPGs (in vivo and in vitro)
- NDUFV3: S105 QPssGREsPRH____ (in vivo and in vitro)
- CDKN2D: S76 VQDTSGTsPVHDAAR in Ank_2 (in vivo and in vitro)
- FLNA: S1630 GGDEIPFsPyRVRAV in Filamin (in vitro); S1084 LQGGsAGsPArFtID in Filamin (in vitro); S1533 GDEEVPRsPFKVkVL in Filamin (in vitro); S1459 kCsGPGLsPGMVRAN in Filamin (in vitro); S1436 GGHQVPGsPFKVPVH in Filamin (in vitro)
- CDC16: S112 EkYLkDEsGFkDPSS (in vitro); S560 kTLkNIIsPPWDFRE (in vitro); T581 TAEETGLtPLETsRK (in vitro)
- FERMT2: S181 GsGsIyssPGLyskT (in vivo and in vitro); S186 yssPGLyskTMTPty (in vivo and in vitro); S175 GPLItPGsGsIyssP (in vivo and in vitro); S177 LItPGsGsIyssPGL (in vivo and in vitro); S180 PGsGsIyssPGLysk (in vivo and in vitro)
- BUB1B: S670 TLsIkkLsPIIEDsR (in vitro); S1043 WkVGkLtsPGALLFQ (in vitro); S543 LsEkKNksPPADPPR (in vitro)
- ODF2: S796 YSTFLTSsPIRSRSP (in vivo)
- PAICS: S27 EVyELLDsPGkVLLQ in SAICAR_synt (in vitro)
- MAP4: S696 PNKELPPsPEKKTkP (in vivo and in vitro); T917 SAkPssTtPRLSRLA (in vitro); T901 MPsRPsttPFIDKKP (in vitro); T892 VPSRVKAtPMPsRPs (in vitro); S787 KAPEkRAsPsKPAsA (in vivo and in vitro)
- CDC27: T209 LtEtPQDtIELNRLN (in vitro); T289 FGILPLEtPsPGDGs (in vitro); T430 INDsLEItkLDssII (in vitro); T343 sGNsREVtPILAQTQ (in vitro); S312 PPVIDVPstGAPSKk (in vitro); S435 EItkLDssIIsEGkI (in vitro); T205 PEtVLtEtPQDtIEL (in vitro); S222 LNLEssNsKYSLNTD (in vitro); T329 ARIGQTGtkSVFsQs (in vitro); S434 LEItkLDssIIsEGk (in vitro); T446 EGkIStItPQIQAFN (in vivo and in vitro); S426 TQPNINDsLEItkLD (in vitro)
- VCPIP1: T761 GPssAPAtPtkAPys (in vivo and in vitro); S768 tPtkAPysPttskEK (in vivo and in vitro)
- PEX14: S232 NRRQFPPsPsAPKIP (in vivo)
- CDC7: T376 QVAPRAGtPGFRAPE in Pkinase (in vitro)
- SUN1: S333 HTAAHSQsPRLPGRA in MRP (in vivo and in vitro); S48 KLDPVFDsPRMSRRS (in vivo and in vitro)
- FANCG: S387 PRFsPPPsPPGPCMP (in vitro)
- HMGN5: T31 sAMLVPVtPEVkPKR in HMG14_17 (in vitro)
- MDM4: S96 SFSVkDPsPLyDMLR (in vivo and in vitro)
- H1-4: T18 APAPAEktPVkKKAR (in vitro)
- RPS6KB1: S447 GsPRtPVsPVkFsPG (in vivo); S394 TRQtPVDsPDDStLS in Pkinase_C (in vivo); S434 sFEPKIRsPRRFIGs (in vivo)
- ZC3H11A: T321 PETNIDKtPKKAQVs (in vitro)
- NDUFV1: T383 HESCGQCtPCREGVD in NADH_4Fe-4S (in vivo and in vitro)
- KIFC1: S31 APsQLPLsGsRLKRR (in vitro); S26 RPLIkAPsQLPLsGs (in vitro); S6 __MDPQRsPLLEVKG (in vitro)
- TASOR: T819 HEyELNStPDKKDyE (in vivo)
- CREB1: S257 PGVVMAssPALPTQP (in vivo and in vitro); S256 APGVVMAssPALPTQ (in vivo and in vitro)
- UNG: S64 EPGtPPssPLsAEQL (in vitro)
- SAMHD1: T592 DVIAPLItPQkkEWN (in vivo and in vitro)
- XPO1: S391 sPFsTsAsPLLsGsQ (in vivo and in vitro)
- NDE1: S282 RNLVyDQsPNRtGGP in NUDE_C (in vitro); T215 ATGsVPstPIAHRGP in NUDE_C (in vitro); T228 GPsssLNtPGsFRRG in NUDE_C (in vitro); T246 stGGtPLtPAARISA in NUDE_C (in vivo and in vitro); T243 LDDstGGtPLtPAAR in NUDE_C (in vitro); T191 QKQEKPRtPMPSSVE in NUDE_C (in vitro)
- NCAPG: T308 LNALFSItPLSELVG (in vitro); T931 KNKEVyMtPLrGVkA (in vitro); T332 LIPVETLtPEIALYW (in vitro)
- OSBP2: S762 ECSKVMHssPssPsS in Oxysterol_BP (in vitro); S766 VMHssPssPsSDGKQ in Oxysterol_BP (in vitro); S768 HssPssPsSDGKQKT in Oxysterol_BP (in vitro); S763 CSKVMHssPssPsSD in Oxysterol_BP (in vitro)
- MAPT: T231 KKVAVVRtPPKsPss (in vitro); S404 PVVsGDtsPRHLsNV (in vitro); T153 DGKtKIAtPRGAAPP (in vitro); S202 sGyssPGsPGtPGsR (in vitro); T212 tPGsRsRtPsLPtPP (in vitro); T205 ssPGsPGtPGsRsRt (in vitro); S235 VVRtPPKsPssAKsR (in vitro)
- CDT1: T402 PrPALPAtPPAtPPA (in vivo and in vitro); S411 PAtPPAAsPsALkGV (in vivo and in vitro); T406 LPAtPPAtPPAAsPs (in vivo and in vitro)
- NUCKS1: S181 LkAtVtPsPVkGkGk (in vitro)
- FEN1 (flap structure-specific endonuclease 1): S187 MDCLTFGsPVLMrHL in XPG_I (in vivo and in vitro)
- SIRT1 (sirtuin 1): T530 YLSELPPtPLHVsED (in vitro); S540 HVsEDsssPERtsPP (in vitro)
- WWTR1: T285 AVNPPTMtPDMRsIT (in vivo); T346 TGENAGQtPMNINPQ (in vivo and in vitro); S105 tGAGAAGsPAQQHAH (in vivo and in vitro); T326 GCySVPTtPEDFLSN (in vivo and in vitro); S90 QHVRsHssPAsLQLG (in vivo and in vitro)
- TFPT: S180 PAPPEPGsPAPGEGP (in vitro)
- WWC1: S542 sPRSsLSsPSPPCsP (in vivo and in vitro); S931 IIRsKtFsPGPQSQy (in vivo and in vitro)
- SIRT3: S159 SGIPDFRsPGSGLYS in SIR2 (in vivo and in vitro); T150 MVGAGIStPSGIPDF in SIR2 (in vivo and in vitro)
- SEPTIN9: T24 EVETPNStPPRRVQT (in vivo and in vitro)
- AJUBA: S175 GyDQRHGsPLPAGPC (in vitro); S119 EPTAPALsPRSsFAs (in vivo and in vitro)
- RECQL4 (RecQ like helicase 4): S251 EVSIRVGsPQPSSSG (in vivo and in vitro); S89 LNRAATKsPQStPGR in Drc1-Sld2 (in vivo and in vitro)
- ANAPC1: T537 tPLDGVstPkPLsKL (in vitro); S377 NIssHNQsPkRHSIS (in vitro); S373 VQRFNIssHNQsPkR (in vitro); S547 PLsKLLGsLDEVVLL (in vitro); S688 FDFEGsLsPVIAPkk in Apc1_MidN (in vitro); T291 kFsEQGGtPQNVATS (in vitro); S355 AALsrAHsPALGVHs (in vitro); S555 LDEVVLLsPVPELRD (in vitro); T701 kkARPsEtGsDDDWE in Apc1_MidN (in vitro); T530 NtMPRPstPLDGVst (in vitro)
- ABI1: S216 VPNDyMtsPARLGsQ (in vivo and in vitro)
- RB1: T252 PINGsPRtPRRGQNR (in vitro); S249 AVIPINGsPRtPRRG (in vitro); T373 VNVIPPHtPVRTVMN in RB_A (in vitro); S807 PGGNIyIsPLksPyk in Rb_C (in vitro); S811 IyIsPLksPykIsEG in Rb_C (in vitro)
- MCM7: S121 RDPGMVRsPQNQYPA in MCM_N (in vivo and in vitro)
- MAP2K1: T292 EtPPRPRtPGRPLss in Pkinase (in vivo and in vitro); T286 VEGdAAEtPPRPRtP in Pkinase (in vivo and in vitro)
- PTTG2: S165 LFQLGPPsPVKMPSP in Securin (in vivo and in vitro)
- NANOG (Nanog homeobox): S71 DsPDsStsPKGKQPt (in vitro); S65 MDLLIQDsPDsStsP (in vitro)
- SLBP: T62 RRPEsFttPEGPkPR (in vitro)
- RAB11FIP3: S102 GPRGQLAsPDAPGPG (in vitro)
- FOXK2: S373 sSRsAPAsPNHAGVL (in vivo and in vitro); S428 FAQsAPGsPLssQPV (in vitro)
- CCNB1: S126 PILVDTAsPsPMETs (in vivo and in vitro); S128 LVDTAsPsPMETsGC (in vitro)
- WEE1: S123 EEGFGsSsPVKsPAA (in vitro); S139 yFLGSsFsPVRCGGP (in vivo)
- GATA2: T176 HLFGFPPtPPKEVsP (in vivo and in vitro)
- UHRF1: S639 QQEGGFAsPRTGkGk (in vivo and in vitro)
- NUP98 (nucleoporin 98 and 96 precursor): S606 RDSENLAsPSEYPEN (in vitro); T536 tPTHYKLtPRPATRV (in vitro); T529 AAQKALttPTHYKLt (in vitro); T653 IAKPIPQtPESAGNK (in vitro); S595 LNNsNLFsPVNRDSE (in vitro)
- NME1: T94 GrVMLGEtNPADskP in NDK (in vitro); S120 GRNIIhGsDsVEsAE in NDK (in vitro)
- CSNK2A1: T344 SSMPGGStPVSSANM (in vitro); S362 ISSVPtPsPLGPLAG (in vitro); T360 SGISSVPtPsPLGPL (in vitro); S370 PLGPLAGsPVIAAAN (in vitro)
- RAB4A: S204 AALRQLRsPRRAQAP (in vitro)
- BUB1: S593 CNktLAPsPksPGDF (in vitro); T609 sAAQLAstPFHkLPV (in vitro)
- RGPD3: S1276 HAsPLAssPVRKNLF (in vitro)
- TOP2A: S1247 kNENtEGsPQEDGVE (in vitro); S1361 sPPKTKtsPKLsNkE (in vitro); S1354 DFVPsDAsPPKTKts (in vitro); S1393 GsVPLsssPPAtHFP (in vitro); S1213 QMAEVLPsPRGQRVI (in vitro)
- KPNA2: S62 sFPDDAtsPLQENRN in IBB (in vivo and in vitro); T9 stNENANtPAARLHR (in vivo and in vitro)
- EP300: S2039 GLGQVGIsPLKPGTV in Creb_binding (in vivo and in vitro); S1038 STSATQssPAPGQsk (in vivo and in vitro)
- MAP7: S209 ssAtLLNsPDRARRL (in vitro)
- ORC6: T195 REPGDVAtPPRKRKk (in vitro)
- ZC3HC1: S395 PGLEVPssPLRKAKR (in vitro)
- NDUFS2: S364 kVDDAKVsPPKRAEM in Complex1_49kDa (in vivo and in vitro)
- KDM5B: S1456 FkLERERsYELVRSA (in vivo and in vitro); S1328 NRTSYLHsPFSTGRS (in vitro)
- TK1: S13 LPtVLPGsPskTRGQ (in vitro)
- PDIA3: S456 GFPtIyFsPANkKLN in Thioredoxin (in vitro)
- HIF1A: S668 DTQSRTAsPNRAGkG (in vitro)
- YAP1: S367 GtQNPVssPGMsQEL (in vivo and in vitro); S217 MNVTAPTsPPVQQNM (in vivo); T119 AGtAGALtPQHVRAH (in vivo and in vitro); S128 QHVRAHssPAsLQLG (in vivo and in vitro); T143 AVsPGtLtPtGVVsG (in vivo); S289 PPPLAPQsPQGGVMG (in vivo and in vitro); S138 sLQLGAVsPGtLtPt (in vivo)
- SCML2: T305 SssVkNItPRKKGPN in RBR (in vivo and in vitro); S511 VPyVVPLsPKLPKTk (in vivo and in vitro); S267 AsQHsMQsPQKTTLI (in vitro); S590 sPLVGDIsPKssPHE (in vivo and in vitro)
- PTPN2: S304 LSPAFDHsPNKIMTE (in vivo and in vitro)
- LIG3: T191 LSSKAAGtPKKKAVV (in vitro); S913 EkLAtKssPVKVGEK (in vitro); S210 TttGQVtsPVkGAsF (in vitro)
- RANGAP1: T409 GQGEkSAtPSRkILD in RanGAP1_C (in vivo)
- MKI67: T761 GIAEMFktPVkEQPQ (in vitro); T1943 GskRRPQtPKEKAkA in KI67R (in vivo)
- EFHD2: S74 QGIGEPQsPsRRVFN (in vitro)
- AKAP12: T618 AsFkkMVtPKKRVRR in WSK (in vitro); T767 EsFkRLVtPRKksKS in WSK (in vivo and in vitro)
- EGFR: S1026 PQQGFFssPSTsRtP (in vitro)
- TP53BP1: S1678 ItsEEERsPAKRGRK (in vitro); T1609 LGPyEAVtPLtkAAD (in vitro)
- DNM2: S764 LQsAssHsPtPQRRP (in vitro); T766 sAssHsPtPQRRPVS (in vitro)
- MORC2: T717 PsPkVIKtPVVKKtE (in vivo); T733 PIKLsPAtPsRKRsV (in vivo)
- EPN1: S382 FSDPWGGsPAKPSTN (in vitro)
- PPP6R2: S771 ESGPRCSsPVDTECS (in vitro)
- KMT2E: T912 PMDPSFAtPPRIKSD (in vivo)
- VIM: S55 tsrsLyAssPGGVyA in Filament_head (in vitro); S56 srsLyAssPGGVyAt in Filament_head (in vitro); S56 srsLyAssPGGVyAt in Filament_head (in vitro, mouse kinase)
- LDHA: T248 VIkLkGYtsWAIGLS in Ldh_1_C (in vitro)
- KAT7: T85 tRsQQQPtPVtPkKY (in vitro); T88 QQQPtPVtPkKYPLR (in vitro)
- BRCA1 (BRCA1 DNA repair associated): S114 FAkKENNsPEHLkDE (in vivo); S1497 EPGVERssPsKCPsL (in vivo and in vitro); S1189 QKGELsRsPsPFtHT (in vivo and in vitro); S1191 GELsRsPsPFtHTHL (in vivo and in vitro)
- NCKAP5L: S440 KLQIGPPsPGEAQGP (in vivo); S477 sPGGPQLsPQLPRNS (in vivo); S571 RStFRGPsPEPPPsP (in vivo); S767 RVDLEPVsPRSCLTk (in vivo); S451 AQGPLLPsPARGLKF (in vivo); S577 PsPEPPPsPLQVPTY (in vivo); S470 PTSEKsPsPGGPQLs (in vivo)
- PRC1: T481 RrGLAPNtPGkARkL (in vivo and in vitro)
- HNRNPK: S216 ILDLIsEsPIkGRAQ (in vitro)
- MAPK6: S688 QFHsPVGsPLkSIQA (in vitro); S684 IGIPQFHsPVGsPLk (in vitro); T698 kSIQATLtPSAMkss (in vivo and in vitro); S705 tPSAMkssPQIPHQT (in vitro)
- XIAP: S40 FANFPSGsPVSAstL in BIR (in vitro)
- DLG1: S443 FLGQtPAsPARysPV in PDZ_assoc (in vivo and in vitro); S158 FVsHsHIsPIKPTEA in MAGUK_N_PEST (in vivo and in vitro)
- RGPD4: S1276 HAsPLAssPVRKNLF (in vitro)
- TMPO: S424 FQETEFLsPPRkVPR (in vitro)
- VGLL4: T159 AGLsPTLtPGERQQN in VGLL4 (in vivo and in vitro); S280 SRRGQPAsPSAHMVS (in vivo and in vitro); S58 RTGPPPIsPSKRKFS in VGLL4 (in vivo and in vitro); S155 ASRPAGLsPTLtPGE in VGLL4 (in vivo and in vitro)
- EEF2: S595 NVLCLsksPNkHNRL (in vitro)
- KMT5A: S100 SKIySyMsPNKCSGM (in vivo and in vitro)
- MCL1: S64 IGGSAGAsPPStLtP (in vitro); T92 EVPDVTAtPARLLFF (in vivo and in vitro)
- STIM1: S668 IGEEtDssPGRKKFP (in vitro)
- MAN1A1: S12 GLLPLFSsPAGGVLG (in vivo and in vitro)
- NIFK: T238 QGPtPVCtPtFLERR in hNIFK_binding (in vitro)
- CHMP7 (charged multivesicular body protein 7): S441 GLVPSsKsPKRQLEP in Snf7 (in vivo); S3 _____MWsPEREAEA (in vivo)
- CDCA8: S219 YNIsGNGsPLADskE in Borealin (in vivo)
- TPX2: S738 QPLtVPVsPkFsTRF (in vitro); T72 NLQQAIVtPLkPVDN (in vivo and in vitro)
- SOD2: S106 SIFWTNLsPNGGGEP in Sod_Fe_N (in vivo and in vitro)
- BIRC5: T34 FLEGCACtPERMAEA in BIR (in vivo and in vitro)
- SPAG5: S249 PSSVLWLsPSTALAA (in vivo and in vitro); S135 KTIVLVPsPLGQQQD (in vivo and in vitro)
- KIF20A (kinesin family member 20A): S867 CQsstDCsPyARILR (in vivo); S878 RILRsRRsPLLKsGP (in vivo); S532 KEHsLQVsPSLEkGA (in vivo); S7 _MsQGILsPPAGLLs (in vivo); T198 LQGQLHPtPDLKPLL in Kinesin (in vivo); T857 LRNLLPRtPtCQsst (in vivo); S21 sDDDVVVsPMFESTA (in vivo)
- NDEL1: S242 IPNGFGtsPLtPSAR in NUDE_C (in vitro); T219 AsLsLPAtPVGKGTE in NUDE_C (in vitro); T245 GFGtsPLtPSARISA in NUDE_C (in vitro)
- DNM1L: S616 PIPIMPAsPQKGHAV (in vivo and in vitro)
- DISC1: S713 QLQEARGsLSVEDER (in vitro)
- SUPT5H: S666 VGGFAPMsPrISsPM (in vitro)
- DDX3X: T323 GCHLLVAtPGRLVDM in DEAD (in vitro); T204 LTRyTRPtPVQkHAI in DEAD (in vivo and in vitro)
- NCOA1: T1426 KPTSGPQtPQAQQKS (in vivo)
- RRM2: T33 sLVdkENtPPALsGt (in vitro); S20 DPQQLQLsPLkGLsL (in vitro)
- GMPS: T318 PIsDEDRtPRKRISk in NAD_synthase (in vitro)
- NPM1: T234 sFkkQEKtPKtPkGP (in vivo and in vitro); T199 VkKsIrDtPAkNAQK (in vivo and in vitro); S70 EAMNyEGsPIkVtLA in Nucleoplasmin (in vitro); T219 kDskPsstPRskGQE (in vitro); T237 kQEKtPKtPkGPssV (in vivo and in vitro)
- EIF4G1: S1231 EAALPPVsPLkAALs (in vivo and in vitro)
- HASPIN: T128 RPPQKCStPCGPLRL (in vivo)
- RFC1: T506 KESKLERtPQkNVQG (in vitro); S518 VQGkRKIsPSKKESE (in vitro)
- LMNB1: S393 ErLkLsPsPssRVtV (in vitro); S23 GGPttPLsPtRLsRL (in vitro)
- CANX: S583 EDEILNRsPRNRKPR (in vitro)
- CCNE1: S399 GLLtPPQsGKKQSSG (in vivo)
- PTPN1: S386 LrGAQAAsPAKGEPs (in vitro)
- SGO1 (shugoshin 1): T346 LEEGVHLtPFRQKVS (in vivo and in vitro)
- NUAK1: S445 TGVLLPssPEAEVPG (in vivo)
- U2AF2: S79 EHGGLIRsPRHEKKK (in vitro)
- TIAM1: S1466 SDAVsASsPEKESQQ (in vivo and in vitro)
- RNMT: T77 SSSCGKDtPsKKRKL (in vivo and in vitro)
- NCOA3: S867 sPVsVGssPPVKNIS (in vitro); S728 VVkQEQLsPKKKENN in DUF4927 (in vivo and in vitro)
- PPP1R13L: S113 LHPysPLsPKGrPss (in vivo); S84 EPFGsrGsPRkAAtD (in vivo)
- EML3: T881 GAGPAPAtPsRtPsL (in vivo and in vitro)
- PPP2CA: T304 EPHVTRRtPDyFl__ (in vivo and in vitro)
- TTK: S281 VPVNLLNsPDCDVkt (in vivo)
- ERCC6: T1031 GTGSDVQtPKCHLKR (in vivo)
- SP1: T737 AGsEGSGtAtPSALI (in vivo and in vitro); S720 GGPGVALsVGtLPLD (in vivo and in vitro); T739 sEGSGtAtPSALITT (in vivo and in vitro); T723 GVALsVGtLPLDsGA (in vivo and in vitro)
- CDC14A: S453 KtSKMALsPSATAKR (in vivo and in vitro); S411 SQRQPRTsPSCAFRS (in vivo and in vitro); S549 SNGGNLNsPPGPHSA (in vivo and in vitro)
- ANAPC4: S779 kEEVLsEsEAENQQA (in vitro)
- SET: S7 _MAPKRQsPLPPQKK (in vivo and in vitro)
- FMNL2: S1016 MEQQDPKsPsHKSKR (in vivo and in vitro)
- KIF22: S427 AsAsQkLsPLQkLSs (in vitro); T463 QGAPLLstPkRERMV (in vitro)
- RBBP8: S327 ELPtRVssPVFGATS (in vivo)

Kinase: CDK1 (cyclin dependent kinase 1)
